Automatic matches of the figure's words to Homo sapiens gene names (unchecked): DLL4, VEGFA, STRA6, ADH4, RAF1, MTOR, FABP4, FOXO1, ETS1

Caption: Proposed effect of polyP and retinol on the expression of the fatty acid binding protein 4 (FABP4) and leptin/leptin receptor. It has been proposed that polyP acts via the MAPK signaling route (p38) MAPK pathway and/or the mTOR complexes 1 and 2. The FABP4 expression might include the transcription factor Ets1. This pathway acts positively on the FABP4 expression level that is correlated with the polyP/DLL4-NOTCH signaling pathway as well as with Foxo1. VEGFA (vascular endothelial growth factor) induces, after binding to its receptor (VEGFAR) and activation of DLL4 (delta-like ligand-4), the paracrine activation of NOTCH signaling, resulting in FABP4 expression. Intermediately, the intracellular domain (NICD) of the NOTCH receptor translocates to the nucleus and bind to the transcription factor complex, composed of Foxo1 and the DNA-binding protein RBP-Jκ, through which FABP4 transcription is induced. FABP4 protein migrates into the cytoplasm and binds RA (retinoic acid). It is proposed that RA with FABP4 re-enters the nucleus and forms the RXR–RAR (retinoid X receptor-retinoic acid receptor heterodimer). In this transcription complex, at the RA response element (RARE), the genes encoding for leptin and leptin receptor are increasingly transcribed. RA is synthesized via retinol (Rol), that is taken up by the cells via STRA6 (membrane transporter) where it is bound to CRBP (cellular retinol-binding protein), undergoes oxidation by the ADH4 (alcohol dehydrogenase 4) to RAL (retinal) and finally to RA, which is finally translocated via CRABP (a retinoic acid-binding protein) to the nucleus where it binds at the RARE (retinoic acid response element) of the DNA under formation of the RXR/RAR complex. In conclusion, polyP causes an upregulation of the binding protein FABP4 which accelerates the retinol effect on the expression of leptin and leptin receptor. These two arms, FABP4 increased synthesis and RAR transcriptional promoting activity, positively affect cell differentiation and re-epithelization.
Paper: Electrospun bioactive mats enriched with Ca-polyphosphate/retinol nanospheres as potential wound dressing. Werner E.G. Müller, et al. Biochem Biophys Rep. 2015 Sep;3:150-160. PMC5668879, Fig. 10
Pathway figure: Proposed effect of polyP and retinol on the expression of the fatty acid binding protein 4 (FABP4) and leptin/leptin receptor
